1,2-distearoyl-sn-glycero-3-phosphoethanolamine-N-methoxy-poly(ethylene glycol 2000)
Homo sapiens, Comparative Toxicogenomics Database, MeSH C519184

Interactions in context:
- [[[EGF protein binds to 1,2-dioleoyl-3-phosphoethanolamine-n-(poly(ethyleneglycol))-hydroxy succinamide] co-treated with [1,2-distearoyllecithin co-treated with Cholesterol co-treated with 1,2-distearoyl-sn-glycero-3-phosphoethanolamine-N-methoxy-poly(ethylene glycol 2000)]] co-treated with Silver Compounds] results in increased activity of CASP3 protein (PMID 35385781)
- [[EGF protein binds to 1,2-dioleoyl-3-phosphoethanolamine-n-(poly(ethyleneglycol))-hydroxy succinamide] co-treated with [1,2-distearoyllecithin co-treated with Cholesterol co-treated with 1,2-distearoyl-sn-glycero-3-phosphoethanolamine-N-methoxy-poly(ethylene glycol 2000)]] inhibits the reaction [Silver Compounds results in increased activity of CASP3 protein] (PMID 35385781)
- [[EGF protein binds to 1,2-dioleoyl-3-phosphoethanolamine-n-(poly(ethyleneglycol))-hydroxy succinamide] co-treated with [1,2-distearoyllecithin co-treated with Cholesterol co-treated with 1,2-distearoyl-sn-glycero-3-phosphoethanolamine-N-methoxy-poly(ethylene glycol 2000)]] promotes the reaction [Silver Compounds results in increased activity of CASP3 protein] (PMID 35385781)
- [[EGF protein binds to 1,2-dioleoyl-3-phosphoethanolamine-n-(poly(ethyleneglycol))-hydroxy succinamide] co-treated with [1,2-distearoyllecithin co-treated with Cholesterol co-treated with 1,2-distearoyl-sn-glycero-3-phosphoethanolamine-N-methoxy-poly(ethylene glycol 2000)]] results in decreased activity of CASP3 protein (PMID 35385781)
- [[EGF protein binds to 1,2-dioleoyl-3-phosphoethanolamine-n-(poly(ethyleneglycol))-hydroxy succinamide] co-treated with [1,2-distearoyllecithin co-treated with Cholesterol co-treated with 1,2-distearoyl-sn-glycero-3-phosphoethanolamine-N-methoxy-poly(ethylene glycol 2000)]] affects the reaction [Silver Compounds results in increased activity of CASP9 protein] (PMID 35385781)
- [[[EGF protein binds to 1,2-dioleoyl-3-phosphoethanolamine-n-(poly(ethyleneglycol))-hydroxy succinamide] co-treated with [1,2-distearoyllecithin co-treated with Cholesterol co-treated with 1,2-distearoyl-sn-glycero-3-phosphoethanolamine-N-methoxy-poly(ethylene glycol 2000)]] co-treated with Silver Compounds] results in increased activity of CASP9 protein (PMID 35385781)
- [[EGF protein binds to 1,2-dioleoyl-3-phosphoethanolamine-n-(poly(ethyleneglycol))-hydroxy succinamide] co-treated with [1,2-distearoyllecithin co-treated with Cholesterol co-treated with 1,2-distearoyl-sn-glycero-3-phosphoethanolamine-N-methoxy-poly(ethylene glycol 2000)]] promotes the reaction [Silver Compounds results in increased activity of CASP9 protein] (PMID 35385781)
- [[EGF protein binds to 1,2-dioleoyl-3-phosphoethanolamine-n-(poly(ethyleneglycol))-hydroxy succinamide] co-treated with [1,2-distearoyllecithin co-treated with Cholesterol co-treated with 1,2-distearoyl-sn-glycero-3-phosphoethanolamine-N-methoxy-poly(ethylene glycol 2000)]] affects the expression of CAT mRNA (PMID 35385781)
- [[EGF protein binds to 1,2-dioleoyl-3-phosphoethanolamine-n-(poly(ethyleneglycol))-hydroxy succinamide] co-treated with [1,2-distearoyllecithin co-treated with Cholesterol co-treated with 1,2-distearoyl-sn-glycero-3-phosphoethanolamine-N-methoxy-poly(ethylene glycol 2000)]] affects the reaction [Silver Compounds affects the expression of CAT mRNA] (PMID 35385781)
- [[EGF protein binds to 1,2-dioleoyl-3-phosphoethanolamine-n-(poly(ethyleneglycol))-hydroxy succinamide] co-treated with [1,2-distearoyllecithin co-treated with Cholesterol co-treated with 1,2-distearoyl-sn-glycero-3-phosphoethanolamine-N-methoxy-poly(ethylene glycol 2000)]] affects the reaction [Silver Compounds results in decreased activity of CAT protein] (PMID 35385781)
- [[[EGF protein binds to 1,2-dioleoyl-3-phosphoethanolamine-n-(poly(ethyleneglycol))-hydroxy succinamide] co-treated with [1,2-distearoyllecithin co-treated with Cholesterol co-treated with 1,2-distearoyl-sn-glycero-3-phosphoethanolamine-N-methoxy-poly(ethylene glycol 2000)]] co-treated with Silver Compounds] results in decreased activity of CAT protein (PMID 35385781)
- [[[EGF protein binds to 1,2-dioleoyl-3-phosphoethanolamine-n-(poly(ethyleneglycol))-hydroxy succinamide] co-treated with [1,2-distearoyllecithin co-treated with Cholesterol co-treated with 1,2-distearoyl-sn-glycero-3-phosphoethanolamine-N-methoxy-poly(ethylene glycol 2000)]] co-treated with Silver Compounds] results in decreased expression of CAT mRNA (PMID 35385781)
- [EGF protein co-treated with [[EGF protein binds to 1,2-dioleoyl-3-phosphoethanolamine-n-(poly(ethyleneglycol))-hydroxy succinamide] co-treated with [1,2-distearoyllecithin co-treated with Cholesterol co-treated with 1,2-distearoyl-sn-glycero-3-phosphoethanolamine-N-methoxy-poly(ethylene glycol 2000)]]] inhibits the reaction [[EGF protein co-treated with Silver Compounds] results in increased activity of CAT protein] (PMID 35385781)
- EGF protein affects the susceptibility to [[[EGF protein binds to 1,2-dioleoyl-3-phosphoethanolamine-n-(poly(ethyleneglycol))-hydroxy succinamide] co-treated with [1,2-distearoyllecithin co-treated with Cholesterol co-treated with 1,2-distearoyl-sn-glycero-3-phosphoethanolamine-N-methoxy-poly(ethylene glycol 2000)]] co-treated with Silver Compounds] (PMID 35385781)
- [[EGF protein binds to 1,2-dioleoyl-3-phosphoethanolamine-n-(poly(ethyleneglycol))-hydroxy succinamide] co-treated with [1,2-distearoyllecithin co-treated with Cholesterol co-treated with 1,2-distearoyl-sn-glycero-3-phosphoethanolamine-N-methoxy-poly(ethylene glycol 2000)]] affects the abundance of Reactive Oxygen Species (PMID 35385781)
- [[EGF protein binds to 1,2-dioleoyl-3-phosphoethanolamine-n-(poly(ethyleneglycol))-hydroxy succinamide] co-treated with [1,2-distearoyllecithin co-treated with Cholesterol co-treated with 1,2-distearoyl-sn-glycero-3-phosphoethanolamine-N-methoxy-poly(ethylene glycol 2000)]] affects the expression of MKI67 mRNA (PMID 35385781)
- [[EGF protein binds to 1,2-dioleoyl-3-phosphoethanolamine-n-(poly(ethyleneglycol))-hydroxy succinamide] co-treated with [1,2-distearoyllecithin co-treated with Cholesterol co-treated with 1,2-distearoyl-sn-glycero-3-phosphoethanolamine-N-methoxy-poly(ethylene glycol 2000)]] affects the expression of SOD2 mRNA (PMID 35385781)
- [[EGF protein binds to 1,2-dioleoyl-3-phosphoethanolamine-n-(poly(ethyleneglycol))-hydroxy succinamide] co-treated with [1,2-distearoyllecithin co-treated with Cholesterol co-treated with 1,2-distearoyl-sn-glycero-3-phosphoethanolamine-N-methoxy-poly(ethylene glycol 2000)]] affects the reaction [Silver Compounds affects the abundance of Reactive Oxygen Species] (PMID 35385781)
- [[EGF protein binds to 1,2-dioleoyl-3-phosphoethanolamine-n-(poly(ethyleneglycol))-hydroxy succinamide] co-treated with [1,2-distearoyllecithin co-treated with Cholesterol co-treated with 1,2-distearoyl-sn-glycero-3-phosphoethanolamine-N-methoxy-poly(ethylene glycol 2000)]] affects the reaction [Silver Compounds affects the expression of MKI67 mRNA] (PMID 35385781)
- [[EGF protein binds to 1,2-dioleoyl-3-phosphoethanolamine-n-(poly(ethyleneglycol))-hydroxy succinamide] co-treated with [1,2-distearoyllecithin co-treated with Cholesterol co-treated with 1,2-distearoyl-sn-glycero-3-phosphoethanolamine-N-methoxy-poly(ethylene glycol 2000)]] affects the reaction [Silver Compounds affects the expression of SOD2 mRNA] (PMID 35385781)
- [[EGF protein binds to 1,2-dioleoyl-3-phosphoethanolamine-n-(poly(ethyleneglycol))-hydroxy succinamide] co-treated with [1,2-distearoyllecithin co-treated with Cholesterol co-treated with 1,2-distearoyl-sn-glycero-3-phosphoethanolamine-N-methoxy-poly(ethylene glycol 2000)]] affects the reaction [Silver Compounds affects the expression of TP53 mRNA] (PMID 35385781)
- [[EGF protein binds to 1,2-dioleoyl-3-phosphoethanolamine-n-(poly(ethyleneglycol))-hydroxy succinamide] co-treated with [1,2-distearoyllecithin co-treated with Cholesterol co-treated with 1,2-distearoyl-sn-glycero-3-phosphoethanolamine-N-methoxy-poly(ethylene glycol 2000)]] affects the reaction [Silver Compounds results in decreased expression of MKI67 protein] (PMID 35385781)
- [[[EGF protein binds to 1,2-dioleoyl-3-phosphoethanolamine-n-(poly(ethyleneglycol))-hydroxy succinamide] co-treated with [1,2-distearoyllecithin co-treated with Cholesterol co-treated with 1,2-distearoyl-sn-glycero-3-phosphoethanolamine-N-methoxy-poly(ethylene glycol 2000)]] co-treated with Silver Compounds] affects the abundance of Reactive Oxygen Species (PMID 35385781)
- [[[EGF protein binds to 1,2-dioleoyl-3-phosphoethanolamine-n-(poly(ethyleneglycol))-hydroxy succinamide] co-treated with [1,2-distearoyllecithin co-treated with Cholesterol co-treated with 1,2-distearoyl-sn-glycero-3-phosphoethanolamine-N-methoxy-poly(ethylene glycol 2000)]] co-treated with Silver Compounds] affects the expression of SOD2 mRNA (PMID 35385781)
- [[[EGF protein binds to 1,2-dioleoyl-3-phosphoethanolamine-n-(poly(ethyleneglycol))-hydroxy succinamide] co-treated with [1,2-distearoyllecithin co-treated with Cholesterol co-treated with 1,2-distearoyl-sn-glycero-3-phosphoethanolamine-N-methoxy-poly(ethylene glycol 2000)]] co-treated with Silver Compounds] results in decreased expression of MKI67 protein (PMID 35385781)
- [[[EGF protein binds to 1,2-dioleoyl-3-phosphoethanolamine-n-(poly(ethyleneglycol))-hydroxy succinamide] co-treated with [1,2-distearoyllecithin co-treated with Cholesterol co-treated with 1,2-distearoyl-sn-glycero-3-phosphoethanolamine-N-methoxy-poly(ethylene glycol 2000)]] co-treated with Silver Compounds] results in decreased expression of TP53 mRNA (PMID 35385781)
- [[[EGF protein binds to 1,2-dioleoyl-3-phosphoethanolamine-n-(poly(ethyleneglycol))-hydroxy succinamide] co-treated with [1,2-distearoyllecithin co-treated with Cholesterol co-treated with 1,2-distearoyl-sn-glycero-3-phosphoethanolamine-N-methoxy-poly(ethylene glycol 2000)]] co-treated with Silver Compounds] results in increased expression of MKI67 mRNA (PMID 35385781)
- [[EGF protein binds to 1,2-dioleoyl-3-phosphoethanolamine-n-(poly(ethyleneglycol))-hydroxy succinamide] co-treated with [1,2-distearoyllecithin co-treated with Cholesterol co-treated with 1,2-distearoyl-sn-glycero-3-phosphoethanolamine-N-methoxy-poly(ethylene glycol 2000)]] results in increased expression of MKI67 protein (PMID 35385781)
- [[EGF protein binds to 1,2-dioleoyl-3-phosphoethanolamine-n-(poly(ethyleneglycol))-hydroxy succinamide] co-treated with [1,2-distearoyllecithin co-treated with Cholesterol co-treated with 1,2-distearoyl-sn-glycero-3-phosphoethanolamine-N-methoxy-poly(ethylene glycol 2000)]] results in increased expression of TP53 mRNA (PMID 35385781)
- [[EGF protein binds to 1,2-dioleoyl-3-phosphoethanolamine-n-(poly(ethyleneglycol))-hydroxy succinamide] co-treated with [1,2-distearoyllecithin co-treated with Cholesterol co-treated with 1,2-distearoyl-sn-glycero-3-phosphoethanolamine-N-methoxy-poly(ethylene glycol 2000)]] results in increased susceptibility to Silver Compounds (PMID 35385781)
- [EGF protein co-treated with [[EGF protein binds to 1,2-dioleoyl-3-phosphoethanolamine-n-(poly(ethyleneglycol))-hydroxy succinamide] co-treated with [1,2-distearoyllecithin co-treated with Cholesterol co-treated with 1,2-distearoyl-sn-glycero-3-phosphoethanolamine-N-methoxy-poly(ethylene glycol 2000)]]] inhibits the reaction [[EGF protein co-treated with Silver Compounds] results in decreased expression of MKI67 protein] (PMID 35385781)
- EGF protein inhibits the reaction [[[[EGF protein binds to 1,2-dioleoyl-3-phosphoethanolamine-n-(poly(ethyleneglycol))-hydroxy succinamide] co-treated with [1,2-distearoyllecithin co-treated with Cholesterol co-treated with 1,2-distearoyl-sn-glycero-3-phosphoethanolamine-N-methoxy-poly(ethylene glycol 2000)]] co-treated with Silver Compounds] affects the abundance of Reactive Oxygen Species] (PMID 35385781)

Effects on cell and tissue processes:
- [EGF protein affects the susceptibility to [[[EGF protein binds to 1,2-dioleoyl-3-phosphoethanolamine-n-(poly(ethyleneglycol))-hydroxy succinamide] co-treated with [1,2-distearoyllecithin co-treated with Cholesterol co-treated with 1,2-distearoyl-sn-glycero-3-phosphoethanolamine-N-methoxy-poly(ethylene glycol 2000)]] co-treated with Silver Compounds]] which results in increased negative regulation of cellular metabolic process, in Foreskin, Fibroblasts (PMID 35385781)
- [[[EGF protein binds to 1,2-dioleoyl-3-phosphoethanolamine-n-(poly(ethyleneglycol))-hydroxy succinamide] co-treated with [1,2-distearoyllecithin co-treated with Cholesterol co-treated with 1,2-distearoyl-sn-glycero-3-phosphoethanolamine-N-methoxy-poly(ethylene glycol 2000)]] co-treated with Silver Compounds] results in increased negative regulation of cellular metabolic process, in Foreskin, Fibroblasts (PMID 35385781)
- [[[EGF protein binds to 1,2-dioleoyl-3-phosphoethanolamine-n-(poly(ethyleneglycol))-hydroxy succinamide] co-treated with [1,2-distearoyllecithin co-treated with Cholesterol co-treated with 1,2-distearoyl-sn-glycero-3-phosphoethanolamine-N-methoxy-poly(ethylene glycol 2000)]] co-treated with Silver Compounds] results in increased negative regulation of cellular metabolic process, in A549 Cells (PMID 35385781)
- [[[EGF protein binds to 1,2-dioleoyl-3-phosphoethanolamine-n-(poly(ethyleneglycol))-hydroxy succinamide] co-treated with [1,2-distearoyllecithin co-treated with Cholesterol co-treated with 1,2-distearoyl-sn-glycero-3-phosphoethanolamine-N-methoxy-poly(ethylene glycol 2000)]] co-treated with Silver Compounds] results in increased negative regulation of cellular metabolic process, in Tongue, Cell Line, Tumor (PMID 35385781)
- [[EGF protein binds to 1,2-dioleoyl-3-phosphoethanolamine-n-(poly(ethyleneglycol))-hydroxy succinamide] co-treated with [1,2-distearoyllecithin co-treated with Cholesterol co-treated with 1,2-distearoyl-sn-glycero-3-phosphoethanolamine-N-methoxy-poly(ethylene glycol 2000)]] inhibits the reaction [Silver Compounds results in increased negative regulation of cellular metabolic process], in Foreskin, Fibroblasts (PMID 35385781)
- [[EGF protein binds to 1,2-dioleoyl-3-phosphoethanolamine-n-(poly(ethyleneglycol))-hydroxy succinamide] co-treated with [1,2-distearoyllecithin co-treated with Cholesterol co-treated with 1,2-distearoyl-sn-glycero-3-phosphoethanolamine-N-methoxy-poly(ethylene glycol 2000)]] promotes the reaction [Silver Compounds results in increased negative regulation of cellular metabolic process], in A549 Cells (PMID 35385781)
- [[EGF protein binds to 1,2-dioleoyl-3-phosphoethanolamine-n-(poly(ethyleneglycol))-hydroxy succinamide] co-treated with [1,2-distearoyllecithin co-treated with Cholesterol co-treated with 1,2-distearoyl-sn-glycero-3-phosphoethanolamine-N-methoxy-poly(ethylene glycol 2000)]] promotes the reaction [Silver Compounds results in increased negative regulation of cellular metabolic process], in Tongue, Cell Line, Tumor (PMID 35385781)
- EGF protein inhibits the reaction [[[[EGF protein binds to 1,2-dioleoyl-3-phosphoethanolamine-n-(poly(ethyleneglycol))-hydroxy succinamide] co-treated with [1,2-distearoyllecithin co-treated with Cholesterol co-treated with 1,2-distearoyl-sn-glycero-3-phosphoethanolamine-N-methoxy-poly(ethylene glycol 2000)]] co-treated with Silver Compounds] results in increased negative regulation of cellular metabolic process], in A549 Cells (PMID 35385781)
- EGF protein inhibits the reaction [[[[EGF protein binds to 1,2-dioleoyl-3-phosphoethanolamine-n-(poly(ethyleneglycol))-hydroxy succinamide] co-treated with [1,2-distearoyllecithin co-treated with Cholesterol co-treated with 1,2-distearoyl-sn-glycero-3-phosphoethanolamine-N-methoxy-poly(ethylene glycol 2000)]] co-treated with Silver Compounds] results in increased negative regulation of cellular metabolic process], in Tongue, Cell Line, Tumor (PMID 35385781)
- [[[EGF protein binds to 1,2-dioleoyl-3-phosphoethanolamine-n-(poly(ethyleneglycol))-hydroxy succinamide] co-treated with [1,2-distearoyllecithin co-treated with Cholesterol co-treated with 1,2-distearoyl-sn-glycero-3-phosphoethanolamine-N-methoxy-poly(ethylene glycol 2000)]] co-treated with Silver Compounds] results in increased negative regulation of superoxide dismutase activity, in Foreskin, Fibroblasts (PMID 35385781)
- [[EGF protein binds to 1,2-dioleoyl-3-phosphoethanolamine-n-(poly(ethyleneglycol))-hydroxy succinamide] co-treated with [1,2-distearoyllecithin co-treated with Cholesterol co-treated with 1,2-distearoyl-sn-glycero-3-phosphoethanolamine-N-methoxy-poly(ethylene glycol 2000)]] results in increased negative regulation of superoxide dismutase activity, in Foreskin, Fibroblasts (PMID 35385781)
- [EGF protein co-treated with [[[EGF protein binds to 1,2-dioleoyl-3-phosphoethanolamine-n-(poly(ethyleneglycol))-hydroxy succinamide] co-treated with [1,2-distearoyllecithin co-treated with Cholesterol co-treated with 1,2-distearoyl-sn-glycero-3-phosphoethanolamine-N-methoxy-poly(ethylene glycol 2000)]] co-treated with Silver Compounds]] results in increased negative regulation of superoxide dismutase activity, in Foreskin, Fibroblasts (PMID 35385781)
- [EGF protein co-treated with [[EGF protein binds to 1,2-dioleoyl-3-phosphoethanolamine-n-(poly(ethyleneglycol))-hydroxy succinamide] co-treated with [1,2-distearoyllecithin co-treated with Cholesterol co-treated with 1,2-distearoyl-sn-glycero-3-phosphoethanolamine-N-methoxy-poly(ethylene glycol 2000)]]] results in increased negative regulation of superoxide dismutase activity, in Foreskin, Fibroblasts (PMID 35385781)
- [[EGF protein binds to 1,2-dioleoyl-3-phosphoethanolamine-n-(poly(ethyleneglycol))-hydroxy succinamide] co-treated with [1,2-distearoyllecithin co-treated with Cholesterol co-treated with 1,2-distearoyl-sn-glycero-3-phosphoethanolamine-N-methoxy-poly(ethylene glycol 2000)]] affects the reaction [Silver Compounds results in increased positive regulation of cytolysis], in Tongue, Cell Line, Tumor (PMID 35385781)
- [[[EGF protein binds to 1,2-dioleoyl-3-phosphoethanolamine-n-(poly(ethyleneglycol))-hydroxy succinamide] co-treated with [1,2-distearoyllecithin co-treated with Cholesterol co-treated with 1,2-distearoyl-sn-glycero-3-phosphoethanolamine-N-methoxy-poly(ethylene glycol 2000)]] co-treated with Silver Compounds] results in increased positive regulation of cytolysis, in Foreskin, Fibroblasts (PMID 35385781)
- [[[EGF protein binds to 1,2-dioleoyl-3-phosphoethanolamine-n-(poly(ethyleneglycol))-hydroxy succinamide] co-treated with [1,2-distearoyllecithin co-treated with Cholesterol co-treated with 1,2-distearoyl-sn-glycero-3-phosphoethanolamine-N-methoxy-poly(ethylene glycol 2000)]] co-treated with Silver Compounds] results in increased positive regulation of cytolysis, in A549 Cells (PMID 35385781)
- [[[EGF protein binds to 1,2-dioleoyl-3-phosphoethanolamine-n-(poly(ethyleneglycol))-hydroxy succinamide] co-treated with [1,2-distearoyllecithin co-treated with Cholesterol co-treated with 1,2-distearoyl-sn-glycero-3-phosphoethanolamine-N-methoxy-poly(ethylene glycol 2000)]] results in increased susceptibility to Silver Compounds] which results in increased positive regulation of cytolysis, in A549 Cells (PMID 35385781)
- [[[EGF protein binds to 1,2-dioleoyl-3-phosphoethanolamine-n-(poly(ethyleneglycol))-hydroxy succinamide] co-treated with [1,2-distearoyllecithin co-treated with Cholesterol co-treated with 1,2-distearoyl-sn-glycero-3-phosphoethanolamine-N-methoxy-poly(ethylene glycol 2000)]] co-treated with Silver Compounds] results in increased positive regulation of superoxide dismutase activity, in A549 Cells (PMID 35385781)
- [[[EGF protein binds to 1,2-dioleoyl-3-phosphoethanolamine-n-(poly(ethyleneglycol))-hydroxy succinamide] co-treated with [1,2-distearoyllecithin co-treated with Cholesterol co-treated with 1,2-distearoyl-sn-glycero-3-phosphoethanolamine-N-methoxy-poly(ethylene glycol 2000)]] co-treated with Silver Compounds] results in increased positive regulation of superoxide dismutase activity, in Tongue, Cell Line, Tumor (PMID 35385781)
- [[EGF protein binds to 1,2-dioleoyl-3-phosphoethanolamine-n-(poly(ethyleneglycol))-hydroxy succinamide] co-treated with [1,2-distearoyllecithin co-treated with Cholesterol co-treated with 1,2-distearoyl-sn-glycero-3-phosphoethanolamine-N-methoxy-poly(ethylene glycol 2000)]] inhibits the reaction [Silver Compounds results in increased positive regulation of superoxide dismutase activity], in Foreskin, Fibroblasts (PMID 35385781)
- [[EGF protein binds to 1,2-dioleoyl-3-phosphoethanolamine-n-(poly(ethyleneglycol))-hydroxy succinamide] co-treated with [1,2-distearoyllecithin co-treated with Cholesterol co-treated with 1,2-distearoyl-sn-glycero-3-phosphoethanolamine-N-methoxy-poly(ethylene glycol 2000)]] promotes the reaction [Silver Compounds results in increased positive regulation of superoxide dismutase activity], in A549 Cells (PMID 35385781)
- [[EGF protein binds to 1,2-dioleoyl-3-phosphoethanolamine-n-(poly(ethyleneglycol))-hydroxy succinamide] co-treated with [1,2-distearoyllecithin co-treated with Cholesterol co-treated with 1,2-distearoyl-sn-glycero-3-phosphoethanolamine-N-methoxy-poly(ethylene glycol 2000)]] promotes the reaction [Silver Compounds results in increased positive regulation of superoxide dismutase activity], in Tongue, Cell Line, Tumor (PMID 35385781)
- [EGF protein co-treated with [[EGF protein binds to 1,2-dioleoyl-3-phosphoethanolamine-n-(poly(ethyleneglycol))-hydroxy succinamide] co-treated with [1,2-distearoyllecithin co-treated with Cholesterol co-treated with 1,2-distearoyl-sn-glycero-3-phosphoethanolamine-N-methoxy-poly(ethylene glycol 2000)]]] inhibits the reaction [[EGF protein co-treated with Silver Compounds] results in increased positive regulation of superoxide dismutase activity], in Foreskin, Fibroblasts (PMID 35385781)
- [EGF protein co-treated with [[EGF protein binds to 1,2-dioleoyl-3-phosphoethanolamine-n-(poly(ethyleneglycol))-hydroxy succinamide] co-treated with [1,2-distearoyllecithin co-treated with Cholesterol co-treated with 1,2-distearoyl-sn-glycero-3-phosphoethanolamine-N-methoxy-poly(ethylene glycol 2000)]]] inhibits the reaction [[EGF protein co-treated with Silver Compounds] results in increased positive regulation of superoxide dismutase activity], in A549 Cells (PMID 35385781)
- [EGF protein co-treated with [[EGF protein binds to 1,2-dioleoyl-3-phosphoethanolamine-n-(poly(ethyleneglycol))-hydroxy succinamide] co-treated with [1,2-distearoyllecithin co-treated with Cholesterol co-treated with 1,2-distearoyl-sn-glycero-3-phosphoethanolamine-N-methoxy-poly(ethylene glycol 2000)]]] inhibits the reaction [[EGF protein co-treated with Silver Compounds] results in increased positive regulation of superoxide dismutase activity], in Tongue, Cell Line, Tumor (PMID 35385781)
- [[[EGF protein binds to 1,2-dioleoyl-3-phosphoethanolamine-n-(poly(ethyleneglycol))-hydroxy succinamide] co-treated with [1,2-distearoyllecithin co-treated with Cholesterol co-treated with 1,2-distearoyl-sn-glycero-3-phosphoethanolamine-N-methoxy-poly(ethylene glycol 2000)]] co-treated with Silver Compounds] affects regulation of cytolysis, in Tongue, Cell Line, Tumor (PMID 35385781)
- [[EGF protein binds to 1,2-dioleoyl-3-phosphoethanolamine-n-(poly(ethyleneglycol))-hydroxy succinamide] co-treated with [1,2-distearoyllecithin co-treated with Cholesterol co-treated with 1,2-distearoyl-sn-glycero-3-phosphoethanolamine-N-methoxy-poly(ethylene glycol 2000)]] inhibits the reaction [Silver Compounds affects regulation of cytolysis], in Foreskin, Fibroblasts (PMID 35385781)
